The relationship between mechanical stress and the expression of PGE2 and related molecules
Cyclic compressive loading on 3D tissue of human synovial fibroblasts upregulates prostaglandin E2 via COX-2 production without IL-1β and TNF-α. K. Shimomura, et al. Bone Joint Res. 2014 Sep;3(9):280-288. PMC4178306, F5

Schematic representation of the relationship between mechanical stress and the expression of PGE2 and related molecules. Cyclic compressive loading on a 3D cultured construct of human fibroblasts upregulated PGE2, interleukin- (IL-)6 and IL-8 proteins and COX-2, mPGES-1 mRNA levels without IL-1β and tumour necrosis factor- (TNF)-α stimulation. These results indicate that PGE2 upregulation may not be induced via an IL-1β and/or a TNF-α signaling pathway but via other signaling pathways (S.I.; selective inhibitor, Dex; dexamethasone).
